Regulon: SahR regulon
Organism: Pelobacter carbinolicus str. DSM 2380
Source: RegPrecise 3
Regulator type: Transcription factor
Regulation mode: repressor
Size: 2 genes in 1 operons
Method: comparative genomics reconstruction; positions are relative to the first gene's start codon
Biological process: Methionine metabolism
Effector: S-adenosylhomocysteine
Regulator family: ArsR
Regulator locus tag: Pcar_1925
Regulog: SahR - Desulfuromonadales

Regulated operons:
- sahR-ahcY. Site: ATATCAAGAAAAGTTGATAT at -43 (score 6.1). Genes: sahR (Pcar_1925): Transcriptional regulator of methionine metabolism, ArsR family; ahcY (Pcar_1924): Adenosylhomocysteinase (EC 3.3.1.1).
